Dicofol
Rattus norvegicus, Comparative Toxicogenomics Database, MeSH D004010

Dicofol results in increased expression of protein:
- Cyp1a1, Cyp2b1, Cyp2b2, Cyp2e1 (PMID 19595748)

Dicofol results in increased expression of mRNA:
- Cyp1a1, Cyp1a2, Cyp3a23-3a1 (PMID 19595748)

Dicofol results in increased activity of protein:
- Ggt1, Gpt (PMID 2387028)

Dicofol binds to protein:
- Ttr (PMID 2043046)
